Reaction: staphylopine + NADP(+) + H2O = Staphylopine intermediate + pyruvate + NADPH
Not balanced or not checked.
Compounds:
- staphylopine (MNXM1094150; chebi:141669), C13H19N4O6, charge -1, SMILES CC([NH2+][C@@H](CC[NH2+][C@H](CC1=CNC=N1)C(=O)[O-])C(=O)[O-])C(=O)[O-]
- NADP(+) (MNXM5; chebi:58349), C21H25N7O17P3, charge -3, SMILES NC(=O)C1=CC=C[N+]([C@@H]2O[C@H](COP(=O)([O-])OP(=O)([O-])OC[C@H]3O[C@@H](N4C=NC5=C4N=CN=C5N)[C@H](OP(=O)([O-])[O-])[C@@H]3O)[C@@H](O)[C@H]2O)=C1
- H2O (WATER; mnx:WATER), H2O, charge 0, SMILES [H]O[H]
- Staphylopine intermediate (MNXM1094432; biggM:xNA)
- pyruvate (MNXM23; chebi:15361), C3H3O3, charge -1, SMILES CC(=O)C(=O)[O-]
- NADPH (MNXM738702; chebi:57783), C21H26N7O17P3, charge -4, SMILES NC(=O)C1=CN([C@@H]2O[C@H](COP(=O)([O-])OP(=O)([O-])OC[C@H]3O[C@@H](N4C=NC5=C4N=CN=C5N)[C@H](OP(=O)([O-])[O-])[C@@H]3O)[C@@H](O)[C@H]2O)C=CC1

The same reaction in each source database:
- BiGG: H2O H2O + Nicotinamide adenine dinucleotide phosphate + Staphylopine = H+ + Nicotinamide adenine dinucleotide phosphate - reduced + Pyruvate + Staphylopine intermediate

Names: XNA condensation

Source identifiers: BiGG XNAC
MetaNetX MNXR163277
